L-arginine degradation VII (arginase 3 pathway) (MetaCyc pathway)

1 reaction in ModelSEED biochemistry, ordered through shared intermediates.

1. H2O + L-Arginine => Ornithine + Urea
  L-Arginine amidinohydrolase, rxn00394; EC 3.5.3.1

Classes: Putrescine Biosynthesis; L-glutamate Biosynthesis; L-proline Biosynthesis; L-citrulline Biosynthesis; L-Ornithine Biosynthesis; L-arginine Degradation; Amine and Polyamine Biosynthesis; Nitrogen Compound Metabolism; Other Amino Acid Biosynthesis; Proteinogenic Amino Acid Biosynthesis; Inorganic Nutrient Metabolism; Amino Acid Biosynthesis; Proteinogenic Amino Acid Degradation; Amino Acid Degradation; Degradation/Utilization/Assimilation

Contained in: L-arginine degradation I (arginase pathway); putrescine biosynthesis IV; urea cycle; L-arginine degradation VI (arginase 2 pathway); L-citrulline biosynthesis; L-Nδ-acetylornithine biosynthesis; superpathway of L-citrulline metabolism